Pathway figure: Long Noncoding RNAs Regulate the Radioresistance of Breast Cancer
Paper: Long Noncoding RNAs Regulate the Radioresistance of Breast Cancer. Zhifeng Li, et al. Anal Cell Pathol (Amst). 2021;2021:9005073. PMC8478560, F2
Possible Homo sapiens genes, matched automatically to the figure's text: LINC00511, STXBP4, TPD52, AFAP1-AS1, PCAT6, HOTAIR, HOXD10, BAD, USP7, LINP1, LINC02582, LINC00963, CTNNB1
Possible Mus musculus genes, matched automatically to the figure's text: Mir218, Stxbp4, Tpd52, Hotair, Hoxd10, Bad, Usp7, Ctnnb1

Caption: lncRNAs downregulate or upregulate BRCA radioresistance via different roles. Major mechanisms regulating the tumor radioresistance of lncRNAs: (1) DNA double-strand repair, (2) IR-induced apoptosis, (3) IR-induced autophagy, (4) cell cycle, and (5) others: glycolysis, the Wnt/β-catenin pathway, SRSP.
